EC 2.7.1.106, glucose-1,6-bisphosphate synthase (SABIO-RK enzyme)
Other names: 3-phospho-D-glyceroyl-phosphate:alpha-D-glucose-1-phosphate 6-phosphotransferase; glucose 1,6-diphosphate synthase; glucose-1,6-bisphosphate synthetase; 3-phospho-D-glyceroyl-phosphate:D-glucose-1-phosphate 6-phosphotransferase
Class: Transferases > Transferring phosphorous-containing groups > Phosphotransferases with an alcohol group as acceptor

Reactions measured:
- Glycerate 1,3-bisphosphate + D-Glucose 1-phosphate <-> Glycerate 3-phosphate + D-Glucose 1,6-bisphosphate
- Glycerate 1,3-bisphosphate + D-Glucose 6-phosphate <-> Glycerate 3-phosphate + D-Glucose 1,6-bisphosphate
- Glycerate 1,3-bisphosphate + D-Mannose 1-phosphate <-> Glycerate 3-phosphate + D-Mannose 1,6-bisphosphate
- Glycerate 1,3-bisphosphate + Glucose 6-phosphate <-> Glycerate 3-phosphate + Glucose 1,6-bisphosphate
- Glycerate 1,3-bisphosphate + Glucose 1-phosphate <-> Glycerate 3-phosphate + Glucose 1,6-bisphosphate
- Glycerate 1,3-bisphosphate + Ribose 1-phosphate <-> Glycerate 3-phosphate + Ribose 1,5-bisphosphate
- Glycerate 1,3-bisphosphate + 2-Deoxy-D-ribose 1-phosphate <-> Glycerate 3-phosphate + 2-Deoxy-D-ribose 1,5-bisphosphate
- Glycerate 1,3-bisphosphate + Mannose 1-phosphate <-> Glycerate 3-phosphate + Mannose 1,6-bisphosphate
- Glycerate 1,3-bisphosphate + Ribose 5-phosphate <-> Glycerate 3-phosphate + Ribose 1,5-bisphosphate
- Glycerate 1,3-bisphosphate + 2-Deoxy-D-ribose 5-phosphate <-> Glycerate 3-phosphate + 2-Deoxy-D-ribose 1,5-bisphosphate